Metabolic pathway for BDH1 (1.1.1.30) and ACAT1 (2.3.1.9) genes
Gene expression profile of intramuscular muscle in Nellore cattle with extreme values of fatty acid. Mariana P. Berton, et al. BMC Genomics. 2016;17:972. PMC5123393, F4

Metabolic pathway for BDH1 (1.1.1.30) and ACAT1 (2.3.1.9) genes []
